phosphopantothenoylcysteine decarboxylase
KEGG ortholog K01598
Symbol: PPCDC, coaC
EC: 4.1.1.36

[Reactions catalysed]
  (R)-4'-Phosphopantothenoyl-L-cysteine <=> Pantetheine 4'-phosphate + CO2 (R03269)

[Pathways]
  Pantothenate and CoA biosynthesis (map00770)
  Metabolic pathways (map01100)
  Biosynthesis of cofactors (map01240)

[Modules]
  Coenzyme A biosynthesis, pantothenate => CoA (M00120)

[Functional classification]
  Enzymes > 4. Lyases > 4.1  Carbon-carbon lyases > 4.1.1  Carboxy-lyases > 4.1.1.36  phosphopantothenoylcysteine decarboxylase

[Genes in model organisms]
  Homo sapiens (human): PPCDC
  Mus musculus (house mouse): Ppcdc
  Drosophila melanogaster (fruit fly): Ppcdc
  Caenorhabditis elegans (nematode): F25H9.6
  Saccharomyces cerevisiae (budding yeast): CAB3
  Arabidopsis thaliana (thale cress): ATHAL3B, HAL3A
  Rattus norvegicus (rat): Ppcdc
  Danio rerio (zebrafish): ppcdc
  Oryza sativa japonica (Japanese rice): HAL3

[Cross-references]
  GO: 0004633

[References]
  Daugherty M et al. Complete reconstitution of the human coenzyme A biosynthetic pathway via comparative genomics. J Biol Chem 277:21431-9 (2002) doi:10.1074/jbc.M201708200
  Kupke T et al. Arabidopsis thaliana flavoprotein AtHAL3a catalyzes the decarboxylation of 4'-Phosphopantothenoylcysteine to 4'-phosphopantetheine, a key step in coenzyme A biosynthesis. J Biol Chem 276:19190-6 (2001) doi:10.1074/jbc.M100776200
  Olzhausen J et al. Genetic analysis of coenzyme A biosynthesis in the yeast Saccharomyces cerevisiae: identification of a conditional mutation in the pantothenate kinase gene CAB1. Curr Genet 55:163-73 (2009) doi:10.1007/s00294-009-0234-1
